Reaction catalysed:
- D-erythronate + NAD(+) = 2-dehydro-D-erythronate + NADH + H(+)
Rhea reactions: D-erythronate + NAD(+) = 2-dehydro-D-erythronate + NADH + H(+) (RHEA:52544)

Swiss-Prot proteins (2 in 2 organisms):
- Cupriavidus necator (strain ATCC 17699 / DSM 428 / KCTC 22496 / NCIMB 10442 / H16 / Stanier 337) (Ralstonia eutropha): denD (Q0KBD2)
- Haemophilus influenzae (strain ATCC 51907 / DSM 11121 / KW20 / Rd): denD (P44094)

This is EC 1.1.1.410, D-erythronate 2-dehydrogenase.
Class: Oxidoreductases (EC 1.-.-.-) > Acting on the CH-OH group of donors (EC 1.1.-.-) > With NAD(+) or NADP(+) as acceptor (EC 1.1.1.-)
Comments:
- The enzyme, characterized from bacteria, is involved in D-erythronate catabolism.
